ZNF165 (zinc finger protein 165)
Signalling relations curated in SPIKE. Organism: Homo sapiens.

- Interacts with: ZNF446 (Y2H) [PMID 17145710]; EWSR1 (IP) [PMID 16189514, 16713569]; SNX9 (Y2H) [PMID 16189514]; DVL2 (IP) [PMID 16189514, 16713569]; KRTAP4-12 (IP) [PMID 16189514, 16713569]; CCDC85B (Y2H) [PMID 16189514]; YJU2B (Y2H) [PMID 16189514]; ELOA2 (IP) [PMID 16189514, 16713569]; PDLIM7 (IP) [PMID 16189514, 16713569]; SCAND1 (IP) [PMID 16189514]; KAT7 (IP) [PMID 16189514]; ZNF250 (IP) [PMID 16189514]